# Stachyose + H2O <=> Raffinose + D-Galactose
KEGG reaction R06152

[Equation]
Stachyose + H2O <=> Raffinose + D-Galactose

[Compounds]
- H2O (C00001, H2O)
- D-Galactose (C00124, C6H12O6)

[Enzymes]
- alpha-galactosidase (EC 3.2.1.22)

[Comment]
- Same as: R03634
